CDKN1A: pathway-derived functional interactions
Reactome functional interaction network. Organism: Homo sapiens.

CDKN1A acts on [catalysis, same complex, shared input] RPS27A, UBA52, UBB, UBC.
CDKN1A acts on [catalysis] E2F4, E2F5, RBL1, RBL2.
CDKN1A acts on and is acted on by [activation, catalysis, same complex, same reaction, shared input] CDK2.
CDKN1A acts on and is inhibited (-) by [activation, inhibition, same complex, shared input] CCND1, CDK6.
CDKN1A inhibits (-) [inhibition] ANAPC1, ANAPC10, ANAPC11, ANAPC15, ANAPC16, ANAPC2, ANAPC4, ANAPC5, ANAPC7, CDC16, CDC23, CDC26, CDC27, E2F1, E2F2, E2F3, FZR1, NFE2L2, UBE2C, UBE2D1, UBE2E1, UBE2S.
CDKN1A is acted on by [activation, catalysis] AKT1.
CDKN1A is acted on by [activation, inhibition, same complex, same reaction] CCNE1.
CDKN1A is acted on by [activation] PTP4A1, PTP4A2.
CDKN1A is acted on by [catalysis] ADRM1, CCNH, CDK7, MNAT1, PSMA1, PSMA2, PSMA3, PSMA4, PSMA5, PSMA6, PSMA7, PSMB1, PSMB2, PSMB3, PSMB4, PSMB5, PSMB6, PSMB7, PSMC1, PSMC2, PSMC3, PSMC4, PSMC5, PSMC6, PSMD1, PSMD11, PSMD12, PSMD13, PSMD14, PSMD2, PSMD3, PSMD6, PSMD7, PSMD8, SEM1.
CDKN1A is acted on by [expression control, same complex, shared input] CEBPA.
CDKN1A is acted on by [expression control] ATF2, ESR1, ETS1, FLI1, FOS, FOXA1, HIF1A, JUN, JUNB, JUND, PPARG, RARA, RELB, SMAD4, SP1, SP3, SRF, STAT3, TFAP2A, TP53.
CDKN1A is functionally linked, without direction, to [catalysis, inhibition] RB1, TFDP1, TFDP2.
CDKN1A is functionally linked, without direction, to [same complex, same reaction] CCNE2.
CDKN1A is functionally linked, without direction, to [same complex, shared input] AKT2, CKS1B, CUL1, FKBPL, GTSE1, HSP90AA1, HSP90AB1, SKP1, SKP2.
CDKN1A is functionally linked, without direction, to [same reaction] AMER1, BRCA1, CUL3, DPP3, KEAP1, PALB2, RBX1, SQSTM1.
CDKN1A is inhibited by (-) [inhibition, same complex, shared input] CDK4.
CDKN1A is inhibited by (-) [inhibition] CCND2, CCND3.